C1y-C8x:O1a-*:C8y+C8y-C8y+C8y; C1y-C8x:O1a-*:C8y+C8y-C8y+C8y
KEGG reaction class RC02068 (atom-type changes at the reaction centre, the different atoms and the matched atoms)

Substrate-product pairs:
  Anthracene / Anthracene-9,10-dihydrodiol

Reactions:
  Anthracene + Oxygen + 2 H+ + 2 e- <=> Anthracene-9,10-dihydrodiol (R07687)

Pathways:
  Polycyclic aromatic hydrocarbon degradation (rn00624)
  Microbial metabolism in diverse environments (rn01120)
